Reaction: N-Acetyl-D-glucosaminyl phosphatidyl inositol(plasmodium,C18:0,C18:1) + H2O = D-glucosaminyl phosphatidyl inositol(plasmodium,C18:0,C18:1) + acetate
Not balanced or not checked.
Compounds:
- N-Acetyl-D-glucosaminyl phosphatidyl inositol(plasmodium,C18:0,C18:1) (MNXM1092511; biggM:acgpail_pf_18_0_18_1)
- H2O (WATER; mnx:WATER), H2O, charge 0, SMILES [H]O[H]
- D-glucosaminyl phosphatidyl inositol(plasmodium,C18:0,C18:1) (MNXM1093074; biggM:gpail_pf_18_0_18_1)
- acetate (MNXM26; chebi:30089), C2H3O2, charge -1, SMILES CC(=O)[O-]

The same reaction in each source database:
- BiGG: Acetate + D-glucosaminyl phosphatidyl inositol(plasmodium,C18:0,C18:1) = H2O H2O + N-Acetyl-D-glucosaminyl phosphatidyl inositol(plasmodium,C18:0,C18:1)

Names: N-acetylglucosaminyl phosphatidylinositol deacetylase(plasmodium,C18:0,C18:1)

Source identifiers: BiGG ACGPID_18_0_18_1
MetaNetX MNXR154197
